NDST2 (Homo sapiens): relations recorded in Comparative Toxicogenomics Database

NDST2 is affected by (-)-epigallocatechin 3-gallate [PMID 22079256]; 2-methylcholine [PMID 21179406]; Lactic Acid [PMID 30851411]; N(alpha)-methyl-L-tryptophan [PMID 31054353]; acetylsalicylic acid [PMID 11906190]; acrylamide [PMID 32763439]; butanal [PMID 26079696]; cobalt dichloride [PMID 19320972]; copper(II) sulfate [PMID 19549813]; methylmercury chloride [PMID 28001369]; ozone [PMID 35430440]; paracetamol [PMID 25458485]; potassium chromate [PMID 22079256]; sulindac [PMID 11906190]; valproic acid [PMID 17292431, 25979313, 29154799].